MNXR155426: Transport of CysAsnMet, Extracellular

Reaction: PMF [side 1] + Cystyl-Asparaginyl-Methionine [side 1] = PMF [side 2] + Cystyl-Asparaginyl-Methionine [side 2]
Mass and charge balanced. Transport between compartments.

The same reaction in each source database:
- BiGG CYSASNMETt (Transport of CysAsnMet, Extracellular): H+ [cytosol] + Cystyl-Asparaginyl-Methionine [cytosol] = H+ [extracellular] + Cystyl-Asparaginyl-Methionine [extracellular]
- VMH CYSASNMETt: h [extracellular] + Cystyl-Asparaginyl-Methionine [extracellular] => h [cytosol] + Cystyl-Asparaginyl-Methionine [cytosol]
